EC 3.6.1.23: dUTP diphosphatase (BRENDA) (part 11 of 12)
Reaction: dUTP + H2O = dUMP + diphosphate

Cloning:
- cloning of the dut gene in the runaway-replication plasmid pKN402A and in the lambdapL-promoter plasmid pHUB2; Escherichia coli [Lundberg 1983]
- DNA and amino acid sequence determination and analysis, His-tagged enzyme expression in Escherichia coli; Thermococcus onnurineus [Cho 2007]
- DNA and amino acid sequence determination and analysis, the gene locates on chromosome 11, overexpression in Escherichia coli strain BL21(DE3); Plasmodium falciparum [Whittingham 2005]
- DURP gene of herpesvirinae, localization in the genome and organization, overview; Herpesviridae sp. [Davison 2005]
- enzyme expression; Arabidopsis thaliana [Bajaj 2007]
- enzyme expression in Escherichia coli strain BL21(DE3); Mycobacterium tuberculosis [Helt 2008]
- expressed in different Escherichia coli strains; Drosophila melanogaster [Kovari 2004a]
- expressed in Escherichia coli; Saccharomyces cerevisiae, Leishmania major [Han 2001, Hidalgo-Zarco 2001]
- expressed in Escherichia coli (DE3) Rosetta cells; Escherichia coli [Benedek 2019]
- expressed in Escherichia coli BL21; Methanocaldococcus jannaschii [Huffman 2003]
- expressed in Escherichia coli BL21 (DE3) Rosetta cells; Drosophila virilis, Drosophila melanogaster [Benedek 2016, Benedek 2018]
- expressed in Escherichia coli BL21(DE3); Campylobacter jejuni, Trypanosoma cruzi [Moroz 2004, Harkiolaki 2004]
- expressed in Escherichia coli BL21(DE3) (pLysS) cells; Mycobacterium tuberculosis [Pecsi 2012]
- expressed in Escherichia coli BL21(DE3) cells; Plasmodium falciparum, Human gammaherpesvirus 4, Dugesia ryukyuensis, African swine fever virus, Homo sapiens, Fowl adenovirus 9 [Quesada-Soriano 2010, Freeman 2009, Baragana 2011, Recio 2011, Alam 2019, Li 2019a, Li 2019b, Rotoli 2018, Deng 2016]
- expressed in Escherichia coli BL21(DE3) Rosetta cells; Homo sapiens [Nyiri 2018]
- expressed in Escherichia coli BL21(DE3)-pLysS cells; Mycobacterium tuberculosis [Nagy 2016]
- expressed in Escherichia coli BL21(DE3)pLysS cells; Escherichia coli, Homo sapiens, equine infectious anemia virus [Palmen 2010]
- expressed in Escherichia coli BL21-Gold (DE3) as His-tag fusion protein; Mycobacterium tuberculosis [Chan 2004]
- expressed in Escherichia coli BL21-Gold(DE3) cells; Saccharomyces cerevisiae [Tchigvintsev 2011]
- expressed in Escherichia coli JM103 (DE3) cells; Arabidopsis thaliana [Inoguchi 2015]
- expressed in Escherichia coli strain BW286; Trypanosoma cruzi [Bernier-Villamor 2002]
- expressed in HeLa cells, in KB cells, or in RAJI cells; Human gammaherpesvirus 4 [Williams 1985b]
- expression as C-terminal domain fusion protein with the nucleocapsid protein in Escherichia coli; Mason-Pfizer monkey virus [Barabas 2006]
- expression in Escherichia coli; Sulfolobus islandicus rod-shaped virus 1, Homo sapiens, Plasmodium falciparum, Trypanosoma brucei, Sulfolobus virus STSV2 [Prangishvili 1998, Nguyen 2006, Hemsworth 2013, Zhu 2014]
- expression in Escherichia coli under the control of a bacteriophage T7 promoter; Vaccinia virus [Roseman 1996]
- expression in Schneider 2 cells; Drosophila melanogaster [Muha 2009]
- expression of His-tagged enzyme in Escherichia coli strain BL21(DE3); Paramecium bursaria Chlorella virus 1 [Zhang 2005]
- expression of His6-tagged enzyme in Escherichia coli strain BL21(DE3); Mycobacterium tuberculosis [Varga 2008]
- expression of N-terminally His-tagged wild-type dUTPase and mutant F158W; Homo sapiens [Varga 2007]
- expression of the core enzyme lacking the 28-residue-long C-terminal fly-specific segment; Drosophila melanogaster [Takacs 2009]
- expression of the His-tagged nuclear isoform and its F158W mutant; Homo sapiens [Toth 2007]
- expression of the recombinant enzyme; Plasmodium falciparum [Quesada-Soriano 2008]
- gene BLLF3, overexpression of His-tagged enzyme in Escherichia coli; Human gammaherpesvirus 4 [Tarbouriech 2006]
- gene dut, DNA and amino acid sequence determination and analysis, high level overexpression of N-terminally His6-tagged enzyme in Escherichia coli strain BL21(DE3); Streptococcus mutans [Li 2009]
- gene DUT, DNA and amino acid sequence determination and analysis, phylogenetic analysis, temporal expression pattern during the viral infection course, overexpression as EGFP-fusion enzyme in the cytoplasm of EPC cells, no effects on virus replication by enzyme overexpression, overview; Rana grylio iridovirus [Zhao 2007]
- gene DUT, recombinant expression; Trypanosoma brucei [Castillo-Acosta 2008]
- gene DUT1, DNA and amino acid sequence determination and analysis of DUT1 alleles, genotyping, expression of wild-type and mutant enzymes in yeast strains; Saccharomyces cerevisiae [Guillet 2006]
- gene wdut, DNA and amino acid sequence determination and analysis, expression in Escherichia coli; Shrimp white spot syndrome virus [Liu 2005]
- gene yosS encoded by the Bacillus subtilis temperate bacteriophage SPbeta, DNA and amino acid sequence determination and analysis, functional overexpression in Escherichia coli strain BL21(DE3); Spbetavirus SPbeta [Persson 2005]
- genes yncF and yosS, DNA and amino acid sequence determination and analysis, high level overexpression of N-terminally His6-tagged enzymes in Escherichia coli strain BL21(DE3); Bacillus subtilis [Li 2009]
- isolation of cDNA clones and characterization; Homo sapiens [McIntosh 1992]
- native and mutant enzyme; Escherichia coli [Barabas 2004]
- overexpression in Escherichia coli; feline immunodeficiency virus [Wagaman 1993]
- overexpression in Escherichia coli strain BL21; Leishmania major [Dominguez-Perez 2004]
- overexpression in Escherichia coli strain BL21(DE3); Campylobacter jejuni [Musso-Buendia 2009]
- recombinant expression; Homo sapiens, Escherichia coli [Takacs 2009]
- the expression of N-terminal His(6)-tagged Pwo dUTPase is performed in Escherichia coli BL21(DE3)pLysS and Eschwerichia coli Rosetta(DE3)pLysS strain that contains plasmid encoding additional copies of rare Escherichia coli tRNAs. Escherichia coli Rosetta(pLysS) strain is found with two times higher expression yield of His(6)-tagged Pwo dUTPase than Escherichia coli BL21(DE3)pLysS. The His(6)-tagged Pwo dUTPase is purified on Ni(2+)-IDA-Sepharose, dialyzed, and the enzyme activity is investigated. THe His(6)-tag domain has no influence on dUTP hydrolytic activity. dUTP is generated during PCR from dCTP, which inhibits the polymerization of DNA catalyzed by DNA polymerase with 3'-5' exonuclease activity; Pyrococcus woesei [Dabrowski 2003]
- two isozymes, DNA and amino acid sequence determination and analysis, developmental expression analysis, overview; Drosophila melanogaster [Bekesi 2004]
- two naturally occuring variants of the enzyme are expressed as recombinant proteins in Escherichia coli; equine infectious anemia virus [Shao 1997]

Purification:
- large-scale; Escherichia coli [Hoffmann 1987]
- native enzyme from virus; Human gammaherpesvirus 4 [Ariza 2009]
- Ni-NTA agarose affinity column chromatography and Superose 12 gel filtration; Drosophila virilis [Benedek 2016]
- Ni-NTA column chromatography; Human gammaherpesvirus 4, Mycobacterium tuberculosis, Mycolicibacterium smegmatis, Dugesia ryukyuensis, Arabidopsis thaliana, Fowl adenovirus 9 [Freeman 2009, Pecsi 2012, Alam 2019, Inoguchi 2015, Nagy 2016, Deng 2016]
- Ni-NTA column chromatography and Superdex S200 gel filtration; African swine fever virus, Homo sapiens [Li 2019a, Li 2019b, Rotoli 2018]
- Ni-NTA column chromatography and Superose 12 gel filtration; Drosophila melanogaster [Benedek 2018]
- nickel affinity resin column chromatography and Superdex-200 gel filtration; Saccharomyces cerevisiae [Tchigvintsev 2011]
- partial; Homo sapiens [Williams 1979]
- phosphocellulose column chromatography; Escherichia coli, Homo sapiens, equine infectious anemia virus, Plasmodium falciparum [Palmen 2010, Recio 2011]
- phosphocellulose column chromatography and Superdex 200 gel filtration; Plasmodium falciparum [Baragana 2011]
- recombinant C-terminal domain nucleocapsid fusion protein or free enzyme from Escherichia coli by heparin affinity chromatography and gel filtration; Mason-Pfizer monkey virus [Barabas 2006]
- recombinant enzyme; Trypanosoma cruzi, Drosophila melanogaster [Harkiolaki 2004, Kovari 2004b]
- recombinant enzyme by gel filtration; Plasmodium falciparum [Quesada-Soriano 2008]
- recombinant enzyme by ion exchange chromatography and gel filtration; Homo sapiens [Takacs 2009]
- recombinant enzyme from Escherichia coli by phosphocellulose chromatography and gel filtration to near homogeneity; Homo sapiens, Plasmodium falciparum [Nguyen 2006]
- recombinant enzyme from Escherichia coli strain BL21 by hydroxyapatite and anion exchange chromatography; Leishmania major [Dominguez-Perez 2004]
- recombinant enzyme from Escherichia coli strain BL21(DE3) by cation exchange chromatography, gel filtration, and anion exchange chromatography to near homogeneity; Plasmodium falciparum [Whittingham 2005]
- recombinant enzyme from Escherichia coli strain BL21(DE3) by hydroxyapatite chromatography, and two steps of anion exchange chromatography; Campylobacter jejuni [Musso-Buendia 2009]
- recombinant enzyme from Escherichia coli strain BL21(DE3) by streptomycin precipitation, anion exchange chromatography, dialysis, and ammonium sulfate fractionation to homogeneity; Mycobacterium tuberculosis [Helt 2008]
- recombinant enzyme from to homogeneity; Arabidopsis thaliana [Bajaj 2007]
- recombinant enzyme of Bacillus subtilis temperate bacteriophage SPbeta from Escherichia coli strain BL21(DE3) by phosphocellulose chromatography to homogeneity; Spbetavirus SPbeta [Persson 2005]
- recombinant His-tagged enzyme from Escherichia coli by cobalt chelating affinity chromatography and gel filtration; Thermococcus onnurineus [Cho 2007]
- recombinant His-tagged enzyme from Escherichia coli by metal affinity chromatography, cleavage of the tag; Human gammaherpesvirus 4 [Tarbouriech 2006]
- recombinant His-tagged enzyme from Escherichia coli strain BL21(DE3) by nickel affinity chromatography; Paramecium bursaria Chlorella virus 1 [Zhang 2005]
- recombinant His6-tagged enzyme from Escherichia coli strain BL21(DE3) by nickel affinity chromatography; Mycobacterium tuberculosis [Varga 2008]
- recombinant N-terminally His-tagged wild-type dUTPase and mutant F158W by nickel affinity chromatography; Homo sapiens [Varga 2007]
- recombinant N-terminally His6-tagged enzyme from Escherichia coli strain BL21(DE3) by nickel affinity and gel filtration; Bacillus subtilis [Li 2009]
- recombinant N-terminally His6-tagged enzymes from Escherichia coli strain BL21(DE3) by nickel affinity and gel filtration; Streptococcus mutans [Li 2009]
- recombinant protein; Methanocaldococcus jannaschii, Trypanosoma cruzi, Drosophila melanogaster, Campylobacter jejuni [Huffman 2003, Bernier-Villamor 2002, Kovari 2004a, Moroz 2004]
- recombinant protein using His-tag; Mycobacterium tuberculosis [Chan 2004]
- recombinant proteins; Escherichia coli [Barabas 2004]
- recombinant wild-type and mutant enzymes from yeast strains; Saccharomyces cerevisiae [Guillet 2006]
- subcellular fractionation; Drosophila melanogaster [Bekesi 2004]

Application:
- diagnostics (the enzyme can be a biomarker for exposure to N-methyl-N'-nitro-N-nitrosoguanidine exposure since the compound leads to release of the enzyme, besides other proteins, to the extracellular compartment from amnion epithelial cells, overview); Homo sapiens [Wu 2006]
- drug development (dUTPase as a platform for antimalarial drug design: structural basis for the selectivity of a class of nucleoside inhibitors); Plasmodium falciparum [Whittingham 2005]
- drug development (dUTPase family of enzymes are promising targets for anticancer and antimicrobial therapies); Homo sapiens [Vertessy 2009]
- drug development (dUTPase is a promising antituberculotic drug target); Mycobacterium tuberculosis [Varga 2008]
- drug development (induced fit drug design); Trypanosoma cruzi [Stout 2004]
- drug development (inhibitor development against the enzyme can be useful in antiviral and anticancer therapy); Drosophila melanogaster, Escherichia coli [Kovari 2004b]
- drug development (the enzyme is a factors involved in the mode of action of decitabine with potential value as enzymatic targets to improve decitabine-based chemotherapy); Homo sapiens [Guiomar 2016]
- drug development (the enzyme is a potential antiparasitic drug target); Homo sapiens, Leishmania donovani, Plasmodium falciparum, Leishmania major [Nguyen 2005]
- drug development (the enzyme is a potential drug target against malaria); Plasmodium falciparum [Quesada-Soriano 2008]
- drug development (the enzyme is a target for anti-malarial drugs); Plasmodium falciparum [McCarthy 2009]
- drug development (the enzyme is a target for development of antimicrobial agents); Escherichia coli [Kovari 2008]
- drug development (the enzyme is a target for development of therapeutic drugs against EBV infection); Human gammaherpesvirus 4 [Ariza 2009]
- drug development (the enzyme is a target for drugs against campylobacteriosis); Campylobacter jejuni [Musso-Buendia 2009]
- drug development (the enzyme might be a target for drug development); Homo sapiens [Studebaker 2005]
- drug development (the nuclear isoform of the enzyme is a target for anticancer chemotherapeutic strategies); Homo sapiens [Toth 2007]
- medicine (dUTPase is a target for antitubercular drugs); Mycobacterium tuberculosis, Mycolicibacterium smegmatis [Pecsi 2012]
- medicine (potential drug target); Campylobacter jejuni [Moroz 2004]
- medicine (potential target for anti-tuberculosis therapy); Mycobacterium tuberculosis [Chan 2004]
- medicine (potential target for treatment of Chagas' disease); Trypanosoma cruzi [Harkiolaki 2004]
- pharmacology (the enzyme is a chemotherapeutic target); Drosophila melanogaster, Escherichia coli [Kovari 2004b]
- pharmacology the enzyme is a potential target for antiviral drug design; Human gammaherpesvirus 4 [Tarbouriech 2006]
- synthesis (can reduce uracil incorporation into DNA); Escherichia coli [Shlomai 1978]

References:
[Shlomai 1978] Shlomai, J.; Kornberg, A. Deoxyuridine triphosphatase of Escherichia coli. Purification, properties, and use as a reagent to reduce uracil incorporation into DNA (1978), J. Biol. Chem., 253, 3305-3312.
[Williams 1979] Williams, M.V.; Cheng, Y. Human deoxyuridine triphosphate nucleotidohydrolase. Purification and characterization of the deoxyuridine triphosphate nucleotidohydrolase from acute lymphocytic leukemia (1979), J. Biol. Chem., 254, 2897-2901.
[Lundberg 1983] Lundberg, L.G.; Karlstroem, O.H.; Nyman, P.O.; Neuhard, J. Isolation and characterization of the dut gene of Escherichia coli. I. Cloning in thermoinducible plasmids (1983), Gene, 22, 115-126.
[Williams 1985b] Williams, M.V.; Holliday, J.; Glaser, R. Induction of a deoxyuridine triphosphate nucleotidohydrolase activity in Epstein-Barr virus-infected cells (1985), Virology, 142, 326-333.
[Hoffmann 1987] Hoffmann, I.; Widstroem, J.; Zeppezauer, M.; Nyman, P.O. Overproduction and large-scale preparation of deoxyuridine triphosphate nucleotidohydrolase from Escherichia coli (1987), Eur. J. Biochem., 164, 45-51.
[Roseman 1996] Roseman, N.A.; Evans, R.K.; Mayer, E.L.; Rossi, M.A.; Slabaugh, M.B. Purification and characterization of the vaccinia virus deoxyuridine triphosphatase expressed in Escherichia coli (1996), J. Biol. Chem., 271, 23506-23511.
[McIntosh 1992] McIntosh, E.M.; Ager, D.D.; Gadsen, M.H.; Haynes, R.H. Human dUTP pyrophosphatase: cDNA sequence and potential biological importance of the enzyme (1992), Proc. Natl. Acad. Sci. USA, 89, 8020-8024.
[Shao 1997] Shao, H.; Robek, M.D.; Threadgill, D.S.; Mankowski, L.S.; Cameron , C.E.; Fuller, F.J.; Payne, S.L. Characterization and mutational studies of equine infectious anemia virus dUTPase (1997), Biochim. Biophys. Acta, 1339, 181-191.
[Wagaman 1993] Wagaman, P.C.; Hasselkus-Light, C.S.; Henson, M.; Lerner, D.L.; Phillips, T.R.; Elder, J.H. Molecular cloning and characterization of deoxyuridine triphosphatase from feline immunodeficiency virus (FIV) (1993), Virology, 196, 451-457.
[Prangishvili 1998] Prangishvili, D.; Klenk, H.P.; Jacobs, G.; Schmiechen, A.; Hanselmann, C.; Holz, I.; Zillig, W. Biochemical and phylogenetic characterization of the dUTPase from the archaeal virus SIRV (1998), J. Biol. Chem., 273, 6024-6029.
[Huffman 2003] Huffman, J.L.; Li, H.; White, R.H.; Tainer, J.A. Structural basis for recognition and catalysis by the bifunctional dCTP deaminase and dUTPase from Methanococcus jannaschii (2003), J. Mol. Biol., 331, 885-896.
[Han 2001] Han, B.W.; Lee, J.Y.; Yang, J.K.; Lee, B.I.; Suh, S.W. Crystallization and preliminary X-ray crystallographic analysis of deoxyuridine triphosphate nucleotidohydrolase from Saccharomyces cerevisiae (2001), Acta Crystallogr. Sect. D, 57, 1147-1149.
[Bernier-Villamor 2002] Bernier-Villamor, V.; Camacho, A.; Hidalgo-Zarco, F.; Perez, J.; Ruiz-Perez, L.M.; Gonzalez-Pacanowska, D. Characterization of deoxyuridine 5'-triphosphate nucleotidohydrolase from Trypanosoma cruzi (2002), FEBS Lett., 526, 147-150.
[Kovari 2004a] Kovari, J.; Barabas, O.; Takacs, E.; Bekesi, A.; Dubrovay, Z.; Pongracz, V.; Zagyva, I.; Imre, T.; Szabo, P.; Vertessy, B.G. Altered active site flexibility and a structural metal-binding site in eukaryotic dUTPase: kinetic characterization, folding, and crystallographic studies of the homotrimeric Drosophila enzyme (2004), J. Biol. Chem., 279, 17932-17944.
[Barabas 2004] Barabas, O.; Pongracz, V.; Kovari, J.; Wilmanns, M.; Vertessy, B.G. Structural insights into the catalytic mechanism of phosphate ester hydrolysis by dUTPase (2004), J. Biol. Chem., 279, 42907-42915.
[Chan 2004] Chan, S.; Segelke, B.; Lekin, T.; Krupka, H.; Cho, U.S.; Kim, M.Y.; So, M.; Kim, C.Y.; Naranjo, C.M.; Rogers, Y.C.; Park, M.S.; Waldo, G.S.; Pashkov, I.; Cascio, D.; Perry, J.L.; Sawaya, M.R. Crystal structure of the Mycobacterium tuberculosis dUTPase: insights into the catalytic mechanism (2004), J. Mol. Biol., 341, 503-517.
[Moroz 2004] Moroz, O.V.; Harkiolaki, M.; Galperin, M.Y.; Vagin, A.A.; Gonzalez-Pacanowska, D.; Wilson, K.S. The crystal structure of a complex of Campylobacter jejuni dUTPase with substrate analogue sheds light on the mechanism and suggests the "basic module" for dimeric d(C/U)TPases (2004), J. Mol. Biol., 342, 1583-1597.
[Hidalgo-Zarco 2001] Hidalgo-Zarco, F.; Camacho, A.G.; Bernier-Villamor, V.; Nord, J.; Ruiz-Perez, L.M.; Gonzalez-Pacanowska, D. Kinetic properties and inhibition of the dimeric dUTPase-dUDPase from Leishmania major (2001), Protein Sci., 10, 1426-1433.
[Harkiolaki 2004] Harkiolaki, M.; Dodson, E.J.; Bernier-Villamor, V.; Turkenburg, J.P.; Gonzalez-Pacanowska, D.; Wilson, K.S. The crystal structure of Trypanosoma cruzi dUTPase reveals a novel dUTP/dUDP binding fold (2004), Structure, 12, 41-53.
[Barabas 2006] Barabas, O.; Nemeth, V.; Vertessy, B.G. Crystallization and preliminary X-ray studies of dUTPase from Mason-Pfizer monkey retrovirus (2006), Acta Crystallogr. Sect. F, F62, 399-401.
[Studebaker 2005] Studebaker, A.W.; Lafuse, W.P.; Kloesel, R.; Williams, M.V. Modulation of human dUTPase using small interfering RNA (2005), Biochem. Biophys. Res. Commun., 327, 306-310.
[Dominguez-Perez 2004] Dominguez-Perez, I.; Tellez-Sanz, R.; Leal, I.; Ruiz-Perez, L.M.; Gonzalez-Pacanowska, D.; Garcia-Fuentes, L. Calorimetric determination of thermodynamic parameters of 2-dUMP binding to Leishmania major dUTPase (2004), Biochim. Biophys. Acta, 1702, 33-40.
[Bekesi 2004] Bekesi, A.; Zagyva, I.; Hunyadi-Gulyas, E.; Pongracz, V.; Kovari, J.; Nagy, A.O.; Erdei, A.; Medzihradszky, K.F.; Vertessy, B.G. Developmental regulation of dUTPase in Drosophila melanogaster (2004), J. Biol. Chem., 279, 22362-22370.
[Nguyen 2005] Nguyen, C.; Kasinathan, G.; Leal-Cortijo, I.; Musso-Buendia, A.; Kaiser, M.; Brun, R.; Ruiz-Perez, L.M.; Johansson, N.G.; Gonzalez-Pacanowska, D.; Gilbert, I.H. Deoxyuridine triphosphate nucleotidohydrolase as a potential antiparasitic drug target (2005), J. Med. Chem., 48, 5942-5954.
[Nguyen 2006] Nguyen, C.; Ruda, G.F.; Schipani, A.; Kasinathan, G.; Leal, I.; Musso-Buendia, A.; Kaiser, M.; Brun, R.; Ruiz-Perez, L.M.; Sahlberg, B.L.; Johansson, N.G.; Gonzalez-Pacanowska, D.; Gilbert, I.H. Acyclic nucleoside analogues as inhibitors of Plasmodium falciparum dUTPase (2006), J. Med. Chem., 49, 4183-4195.
[Davison 2005] Davison, A.J.; Stow, N.D. New genes from old: redeployment of dUTPase by herpesviruses (2005), J. Virol., 79, 12880-12892.
[Zhang 2005] Zhang, Y.; Moriyama, H.; Homma, K.; Van Etten, J.L. Chlorella virus-encoded deoxyuridine triphosphatases exhibit different temperature optima (2005), J. Virol., 79, 9945-9953.
[Kovari 2004b] Kovari, J.; Imre, T.; Szabo, P.; Vertessy, B.G. Mechanistic studies of dUTPases (2004), Nucleosides Nucleotides Nucleic Acids, 23, 1475-1479.
[Persson 2005] Persson, R.; McGeehan, J.; Wilson, K.S. Cloning, expression, purification, and characterisation of the dUTPase encoded by the integrated Bacillus subtilis temperate bacteriophage SPbeta (2005), Protein Expr. Purif., 42, 92-99.
[Wu 2006] Wu, M.; Shen, J.; Zhan, J.; Yu, Y. dUTP pyrophosphatase, its appearance in extracellular compartment may serve as a potential biomarker for N-methyl-N-nitro-N-nitrosoguanidine exposure in mammalian cells (2006), Proteomics, 6, 3001-3007.
[Stout 2004] Stout, C.D. Induced fit, drug design, and dUTPase (2004), Structure, 12, 2-3.
[Whittingham 2005] Whittingham, J.L.; Leal, I.; Nguyen, C.; Kasinathan, G.; Bell, E.; Jones, A.F.; Berry, C.; Benito, A.; Turkenburg, J.P.; Dodson, E.J.; Perez, L.M.; Wilkinson, A.J.; Johansson, N.G.; Brun, R.; Gilbert, I.H.; Pacanowska, D.G.; Wilson, K.S. dUTPase as a platform for antimalarial drug design: structural basis for the selectivity of a class of nucleoside inhibitors (2005), Structure, 13, 329-338.
[Tarbouriech 2006] Tarbouriech, N.; Buisson, M.; Seigneurin, J.; Cusack, S.; Burmeister, W.P. The monomeric dUTPase from Epstein-Barr virus mimics trimeric dUTPases (2006), Structure, 14, 623.
[Liu 2005] Liu, X.; Yang, F. Identification and function of a shrimp white spot syndrome virus (WSSV) gene that encodes a dUTPase (2005), Virus Res., 110, 21-30.
[Zhao 2007] Zhao, Z.; Ke, F.; Gui, J.; Zhang, Q. Characterization of an early gene encoding for dUTPase in Rana grylio virus (2007), Virus Res., 123, 128-137.
[Bajaj 2007] Bajaj, M.; Moriyama, H. Purification, crystallization and preliminary crystallographic analysis of deoxyuridine triphosphate nucleotidohydrolase from Arabidopsis thaliana (2007), Acta Crystallogr. Sect. F, 63, 409-411.
[Varga 2008] Varga, B.; Barabas, O.; Takacs, E.; Nagy, N.; Nagy, P.; Vertessy, B.G. Active site of mycobacterial dUTPase: structural characteristics and a built-in sensor (2008), Biochem. Biophys. Res. Commun., 373, 8-13.
[Varga 2007] Varga, B.; Barabas, O.; Kovari, J.; Toth, J.; Hunyadi-Gulyas, E.; Klement, E.; Medzihradszky, K.F.; Toelgyesi, F.; Fidy, J.; Vertessy, B.G. Active site closure facilitates juxtaposition of reactant atoms for initiation of catalysis by human dUTPase (2007), FEBS Lett., 581, 4783-4788.
[Toth 2007] Toth, J.; Varga, B.; Kovacs, M.; Malnasi-Csizmadia, A.; Vertessy, B.G. Kinetic mechanism of human dUTPase, an essential nucleotide pyrophosphatase enzyme (2007), J. Biol. Chem., 282, 33572-33582.
[Helt 2008] Helt, S.S.; Thymark, M.; Harris, P.; Aagaard, C.; Dietrich, J.; Larsen, S.; Willemoes, M. Mechanism of dTTP inhibition of the bifunctional dCTP deaminase:dUTPase encoded by Mycobacterium tuberculosis (2008), J. Mol. Biol., 376, 554-569.
[Cho 2007] Cho, Y.; Lee, H.S.; Kim, Y.J.; Kang, S.G.; Kim, S.J.; Lee, J.H. Characterization of a dUTPase from the hyperthermophilic archaeon Thermococcus onnurineus NA1 and its application in polymerase chain reaction amplification (2007), Mar. Biotechnol., 9, 450-458.
[Guillet 2006] Guillet, M.; Van Der Kemp, P.A.; Boiteux, S. dUTPase activity is critical to maintain genetic stability in Saccharomyces cerevisiae (2006), Nucleic Acids Res., 34, 2056-2066.
[Kovari 2008] Kovari, J.; Barabas, O.; Varga, B.; Bekesi, A.; Toelgyesi, F.; Fidy, J.; Nagy, J.; Vertessy, B.G. Methylene substitution at the alpha-beta bridging position within the phosphate chain of dUDP profoundly perturbs ligand accommodation into the dUTPase active site (2008), Proteins, 71, 308-319.
[Vertessy 2009] Vertessy, B.G.; Toth, J. Keeping uracil out of DNA: physiological role, structure and catalytic mechanism of dUTPases (2009), Acc. Chem. Res., 42, 97-106.
[Li 2009] Li, G.L.; Wang, J.; Li, L.F.; Su, X.D. Crystallization and preliminary X-ray analysis of three dUTPases from Gram-positive bacteria (2009), Acta Crystallogr. Sect. F, 65, 339-342.
[Muha 2009] Muha, V.; Zagyva, I.; Venkei, Z.; Szabad, J.; Vertessy, B.G. Nuclear localization signal-dependent and -independent movements of Drosophila melanogaster dUTPase isoforms during nuclear cleavage (2009), Biochem. Biophys. Res. Commun., 381, 271-275.
[Quesada-Soriano 2008] Quesada-Soriano, I.; Leal, I.; Casas-Solvas, J.M.; Vargas-Berenguel, A.; Baron, C.; Ruiz-Perez, L.M.; Gonzalez-Pacanowska, D.; Garcia-Fuentes, L. Kinetic and thermodynamic characterization of dUTP hydrolysis by Plasmodium falciparum dUTPase (2008), Biochim. Biophys. Acta, 1784, 1347-1355.
[McCarthy 2009] McCarthy, O.; Musso-Buendia, A.; Kaiser, M.; Brun, R.; Ruiz-Perez, L.M.; Johansson, N.G.; Pacanowska, D.G.; Gilbert, I.H. Design, synthesis and evaluation of novel uracil acetamide derivatives as potential inhibitors of Plasmodium falciparum dUTP nucleotidohydrolase (2009), Eur. J. Med. Chem., 44, 678-688.
[Takacs 2009] Takacs, E.; Barabas, O.; Petoukhov, M.V.; Svergun, D.I.; Vertessy, B.G. Molecular shape and prominent role of beta-strand swapping in organization of dUTPase oligomers (2009), FEBS Lett., 583, 865-871.
[Castillo-Acosta 2008] Castillo-Acosta, V.M.; Estevez, A.M.; Vidal, A.E.; Ruiz-Perez, L.M.; Gonzalez-Pacanowska, D. Depletion of dimeric all-alpha dUTPase induces DNA strand breaks and impairs cell cycle progression in Trypanosoma brucei (2008), Int. J. Biochem. Cell Biol., 40, 2901-2913.
[Musso-Buendia 2009] Musso-Buendia, J.A.; Vidal, A.E.; Kasinthan, G.; Nguyen, C.; Carrero-Lerida, J.; Ruiz-Perez, L.M.; Wilson, K.; Johansson, N.G.; Gilbert, I.H.; Gonzalez-Pacanowska, D. Kinetic properties and inhibition of the dimeric dUTPase-dUDPase from Campylobacter jejuni (2009), J. Enzyme Inhib. Med. Chem., 24, 111-116.
[Ariza 2009] Ariza, M.E.; Glaser, R.; Kaumaya, P.T.; Jones, C.; Williams, M.V. The EBV-encoded dUTPase activates NF-kappa B through the TLR2 and MyD88-dependent signaling pathway (2009), J. Immunol., 182, 851-859.
[Quesada-Soriano 2010] Quesada-Soriano, I.; Casas-Solvas, J.M.; Recio, E.; Ruiz-Perez, L.M.; Vargas-Berenguel, A.; Gonzalez-Pacanowska, D.; Garcia-Fuentes, L. Kinetic properties and specificity of trimeric Plasmodium falciparum and human dUTPases (2010), Biochimie, 92, 178-186.
[Freeman 2009] Freeman, L.; Buisson, M.; Tarbouriech, N.; Van der Heyden, A.; Labbe, P.; Burmeister, W.P. The flexible motif V of Epstein-Barr virus deoxyuridine 5'-triphosphate pyrophosphatase is essential for catalysis (2009), J. Biol. Chem., 284, 25280-25289.
[Palmen 2010] Palmen, L.G.; Kvassman, J.O. Differential inhibition of homotrimeric dUTPases by the 3-azido derivative of dideoxy-UTP (2010), J. Enzyme Inhib. Med. Chem., 25, 146-150.
[Tchigvintsev 2011] Tchigvintsev, A.; Singer, A.U.; Flick, R.; Petit, P.; Brown, G.; Evdokimova, E.; Savchenko, A.; Yakunin, A.F. Structure and activity of the Saccharomyces cerevisiae dUTP pyrophosphatase DUT1, an essential housekeeping enzyme (2011), Biochem. J., 437, 243-253.
[Baragana 2011] Baragana, B.; McCarthy, O.; Sanchez, P.; Bosch-Navarrete, C.; Kaiser, M.; Brun, R.; Whittingham, J.L.; Roberts, S.M.; Zhou, X.X.; Wilson, K.S.; Johansson, N.G.; Gonzalez-Pacanowska, D.; Gilbert, I.H. beta-Branched acyclic nucleoside analogues as inhibitors of Plasmodium falciparum dUTPase (2011), Bioorg. Med. Chem., 19, 2378-2391.
[Recio 2011] Recio, E.; Musso-Buendia, A.; Vidal, A.E.; Ruda, G.F.; Kasinathan, G.; Nguyen, C.; Ruiz-Perez, L.M.; Gilbert, I.H.; Gonzalez-Pacanowska, D. Site-directed mutagenesis provides insights into the selective binding of trityl derivatives to Plasmodium falciparum dUTPase (2011), Eur. J. Med. Chem., 46, 3309-3314.
[Pecsi 2012] Pecsi, I.; Hirmondo, R.; Brown, A.C.; Lopata, A.; Parish, T.; Vertessy, B.G.; Toth, J. The dUTPase enzyme is essential in Mycobacterium smegmatis (2012), PLoS ONE, 7, e37461.
[Dabrowski 2003] Dabrowski, S.; Kiaer Ahring, B. Cloning, expression, and purification of the His6-tagged hyper-thermostable dUTPase from Pyrococcus woesei in Escherichia coli: application in PCR (2003), Protein Expr. Purif., 31, 72-78.
[Hemsworth 2013] Hemsworth, G.R.; Gonzalez-Pacanowska, D.; Wilson, K.S. On the catalytic mechanism of dimeric dUTPases (2013), Biochem. J., 456, 81-88.
[Zhu 2014] Zhu, G.; Wei, Y.; Zhang, Q.; Ji, X.; Lin, L. Expression and enzyme activity of Sulfolobus virus dUTPase gene (2014), Chin. J. Appl. Environ. Biol., 20, 712-716.
[Guiomar 2016] Guiomar, P.; Andras, H.; Beata, G.; Luis, M.; Dolores, G.; Requena, C.; Vidal, A. The nucleotidohydrolases DCTPP1 and dUTPase are involved in the cellular response to decitabine (2016), Biochem. J., 473, 2635-2643 .
[Benedek 2019] Benedek, A.; Temesvary-Kis, F.; Khatanbaatar, T.; Leveles, I.; Suranyi, E.V.; Szabo, J.E.; Wunderlich, L.; Vertessy, B.G. The role of a key amino acid position in species-specific proteinaceous dUTPase inhibition (2019), Biomolecules, 9, 221 .
[Alam 2019] Alam, M.S.; Moriyama, H.; Matsumoto, M. Enzyme kinetics of dUTPase from the planarian Dugesia ryukyuensis (2019), BMC Res. Notes, 12, 163 .
[Inoguchi 2015] Inoguchi, N.; Chaiseeda, K.; Yamanishi, M.; Kim, M.K.; Jang, Y.; Bajaj, M.; Chia, C.P.; Becker, D.F.; Moriyama, H. Structural insights into the mechanism defining substrate affinity in Arabidopsis thaliana dUTPase the role of tryptophan 93 in ligand orientation (2015), BMC Res. Notes, 8, 784 .
[Benedek 2016] Benedek, A.; Horvath, A.; Hirmondo, R.; Ozohanics, O.; Bekesi, A.; Modos, K.; Revesz, A.; Vekey, K.; Nagy, G.N.; Vertessy, B.G. Potential steps in the evolution of a fused trimeric all-beta dUTPase involve a catalytically competent fused dimeric intermediate (2016), FEBS J., 283, 3268-3286 .
[Benedek 2018] Benedek, A.; Poeloeskei, I.; Ozohanics, O.; Vekey, K.; Vertessy, B.G. The Stl repressor from Staphylococcus aureus is an efficient inhibitor of the eukaryotic fruitfly dUTPase (2018), FEBS Open Bio, 8, 158-167 .
[Nagy 2016] Nagy, G.N.; Suardiaz, R.; Lopata, A.; Ozohanics, O.; Vekey, K.; Brooks, B.R.; Leveles, I.; Toth, J.; Vertessy, B.G.; Rosta, E. Structural characterization of arginine fingers identification of an arginine finger for the pyrophosphatase dUTPases (2016), J. Am. Chem. Soc., 138, 15035-15045 .
[Li 2019a] Li, G.; Wang, C.; Yang, M.; Cao, L.; Fu, D.; Liu, X.; Sun, D.; Chen, C.; Wang, Y.; Jia, Z.; Yang, C.; Guo, Y.; Rao, Z. Structural insight into the African swine fever virus dUTPase reveals a novel folding pattern in the dUTPase family (2019), J. Virol., 94, e01698-19 .
[Li 2019b] Li, C.; Chai, Y.; Song, H.; Weng, C.; Qi, J.; Sun, Y.; Gao, G.F. Crystal structure of African swine fever virus dUTPase reveals a potential drug target (2019), mBio, 10, e02483-19 .
[Rotoli 2018] Rotoli, S.M.; Jones, J.L.; Caradonna, S.J. Cysteine residues contribute to the dimerization and enzymatic activity of human nuclear dUTP nucleotidohydrolase (nDut) (2018), Protein Sci., 27, 1797-1809 .
[Nyiri 2018] Nyiri, K.; Mertens, H.D.T.; Tihanyi, B.; Nagy, G.N.; Kohegyi, B.; Matejka, J.; Harris, M.J.; Szabo, J.E.; Papp-Kadar, V.; Nemeth-Pongracz, V.; Ozohanics, O.; Vekey, K.; Svergun, D.I.; Borysik, A.J.; Vertessy, B.G. Structural model of human dUTPase in complex with a novel proteinaceous inhibitor (2018), Sci. Rep., 8, 4326 .
[Deng 2016] Deng, L.; Qin, X.; Krell, P.; Lu, R.; Sharif, S.; Nagy, E. Characterization and functional studies of fowl adenovirus 9 dUTPase (2016), Virology, 497, 251-261 .